ZNF229 (Homo sapiens): relations recorded in Comparative Toxicogenomics Database
Gene-to-gene relations here were derived automatically, often by joining two papers through a shared chemical. They need not mean that one gene acts on the other.

ZNF229 is affected by (+)-catechin [PMID 24763279]; 2-palmitoylglycerol [PMID 37199045]; 5-aza-2'-deoxycytidine [PMID 21856257]; Arsenic [PMID 25304211]; CGP 52608 [PMID 28238834]; cyclosporin A [PMID 20106945]; methotrexate [PMID 24449571]; paracetamol [PMID 22230336]; sodium arsenite [PMID 34032870].
ZNF229 is in a complex with RORA.